Organism: Geobacillus kaustophilus (strain HTA426)

Sub-pathway: UDP from UMP (UMPK route)
Step 1 of 1: Uridylate kinase, gene pyrH (GK1251), UniProt Q5L0K0, EC 2.7.4.22
  UMP + ATP = UDP + ADP [RHEA:24400]
  Regulation: Allosterically activated by GTP. Inhibited by UTP.
  Location: Cytoplasm
  Evidence for the pathway: by sequence model

Sub-pathway: CTP from UDP
Step 2 of 2: CTP synthase, gene pyrG (GK3389), UniProt Q5KUG2, EC 6.3.4.2
  UTP + L-glutamine + ATP + H2O = CTP + L-glutamate + ADP + phosphate + 2 H(+) [RHEA:26426]
  L-glutamine + H2O = L-glutamate + NH4(+) [RHEA:15889]
  UTP + NH4(+) + ATP = CTP + ADP + phosphate + 2 H(+) [RHEA:16597]
  Regulation: Allosterically activated by GTP, when glutamine is the substrate; GTP has no effect on the reaction when ammonia is the substrate. The allosteric effector GTP functions by stabilizing the protein conformation that binds the tetrahedral intermediate(s) formed during glutamine hydrolysis. Inhibited by the product CTP, via allosteric rather than competitive inhibition.
  Evidence for the pathway: by sequence model

Pathway: CTP biosynthesis via de novo pathway (pyrimidine metabolism) in Geobacillus kaustophilus (strain HTA426).
